Swimming behavior enabled by grna Drer
Organism: Danio rerio
Type: Gene Ontology causal activity model
Gene products: grna

Activities:
1. activity of grna [PMID 33480022]
   is causally upstream of or within spinal cord motor neuron differentiation [PMID 33480022]

2. activity of grna [PMID 33480022]
   is causally upstream of or within posterior lateral line neuromast development [PMID 33480022]

3. activity of grna [PMID 33480022]
   is causally upstream of or within retina layer formation [PMID 33480022]

4. activity of grna [PMID 33480022]
   is causally upstream of or within eye photoreceptor cell development [PMID 33480022]

5. activity of grna [PMID 33480022]
   is causally upstream of or within swimming behavior [PMID 33480022]
Other statements:
- grna
- molecular_function
- swimming behavior